Relations of Homo sapiens TRPV6 in PhosphoSitePlus, through Pathway Commons

TRPV6 has its phosphorylation controlled by PRKCA [PMID 11248124, 32186440]; PRKCB [PMID 19805577].